YAP Induces High-Grade Serous Carcinoma in Fallopian Tube Secretory Epithelial Cells
YAP Induces High-Grade Serous Carcinoma in Fallopian Tube Secretory Epithelial Cells. Guohua Hua, et al. Oncogene. 2016 Apr 28;35(17):2247-2265. PMC4791205, F11

a) Schematic diagram showing that the Hippo/YAP and FGF/FGFR pathways interact with each other to form a positive feedback loop to regulate activities of FTSECs. Our data indicated that dysfunction of the Hippo signaling pathway may lead to dysregulation of YAP protein expression or activation. Overexpression or constitutive activation of YAP protein in FTSECs is able to promote proliferation and drive transformation of these cells. Moreover, increased YAP activation stimulates secretion of FGF ligands and expression of FGFRs. Elevated FGF ligands bind to the increased FGF receptors to activate downstream signaling pathways such as PI3K and MAPK pathways, leading the suppression of the Hippo pathway and activation of YAP protein. Dysfunction of FGFR pathway may also have the similar effect on the FTSECs. The Hippo/YAP and FGF/FGFR pathways interact with each other to form a positive feedback loop to regulate activities of FTSECs. b) The clinical relevance of the discovered positive feedback loop is evidenced by the results from the multidimensional cancer genomics data analysis. These large-scale patient sample analyses indicate that 77% of ovarian HGSC cases (322/420) have alterations in major genes composing the positive feedback loop.

Text mining of the figure suggests these Homo sapiens genes: LATS1, LATS2, FGFR1, FGFR2, FGFR3, FGFR4
Text mining of the figure suggests these Mus musculus genes: Fgf1, Fgf2, ras, Pik3ca, Lats1, Lats2, Fgfr1, Fgfr2, Fgfr3, Fgfr4
